Globoside GalGlcNAc-GalGb4Cer (t18:0)
=====================================

SwissLipids class SLM:000758219.
Synonyms: beta-D-Gal-(1->4)-beta-D-GlcNAc-(1->6)-[beta-D-Gal-(1->3)]-beta-D-GalNAc-(1->3)-alpha-D-Gal-(1->4)-beta-D-Gal-(1->4)-beta-D-Glc-(1<->1')-ceramide(t18:0)
Parent class: Globoside GalGlcNAc-GalGb4Cer
Formula: C65H114N3O39R
SMILES: [C@H]([C@@H]([C@@H](CCCCCCCCCCCCCC)O)O)(NC(=O)*)CO[C@@H]1O[C@@H]([C@@H](O[C@@H]2O[C@@H]([C@H](O[C@@H]3[C@@H]([C@@H](O[C@H]4[C@@H]([C@H]([C@@H](O)[C@H](O4)CO[C@H]5[C@@H]([C@H]([C@H](O[C@@H]6O[C@@H]([C@H](O)[C@@H]([C@H]6O)O)CO)[C@H](O5)CO)O)NC(C)=O)O[C@@H]7O[C@@H]([C@H](O)[C@@H]([C@H]7O)O)CO)NC(C)=O)[C@H]([C@H](O3)CO)O)O)[C@@H]([C@H]2O)O)CO)[C@@H]([C@H]1O)O)CO
ChEBI: CHEBI:141033
Lipid structures in the class: 85